Organism: Homo sapiens
Source: CellChatDB, functional category of intercellular communication

Members (541):
ACKR1, ACKR2, ACKR3, ACKR4, ACVR2A, ACVR2B, ADCYAP1R1, ADGRA2, ADGRB1, ADGRB2, ADGRB3, ADGRE2, ADGRE5, ADGRG1, ADGRG6, ADGRL1, ADGRL2, ADGRL3, ADIPOR1, ADIPOR2, ADORA1, ADORA2A, ADORA2B, ADORA3, ADRA1A, ADRA1B, ADRA1D, ADRA2A, ADRA2B, ADRA2C, ADRB1, ADRB2, ADRB3, AGTR1, AGTR2, ALK, APLNR, APOBR, AR, AVPR1A, AVPR1B, AVPR2, AXL, BDKRB1, BDKRB2, BSG, C3AR1, C5AR1, CADM4, CALCR
CALCRL, CAP1, CCKAR, CCKBR, CCR1, CCR10, CCR2, CCR3, CCR4, CCR5, CCR6, CCR7, CCR8, CCR9, CD177, CD200R1, CD209, CD22, CD226, CD244, CD27, CD28, CD36, CD38, CD4, CD40, CD44, CD47, CD72, CD74, CD8A, CD8B, CD8B2, CD99, CD99L2, CDH11, CDH15, CDH2, CDH3, CDH4, CDH5, CEACAM1, CEACAM5, CEACAM6, CHRM1, CHRM2, CHRM3, CHRM4, CHRM5, CHRNA1
CHRNA10, CHRNA2, CHRNA3, CHRNA4, CHRNA5, CHRNA6, CHRNA7, CHRNA9, CHRNB1, CHRNB2, CHRNB3, CHRNB4, CHRND, CHRNE, CHRNG, CLDN1, CLSTN1, CLSTN2, CLSTN3, CMKLR1, CMKLR2, CNR1, CNR2, CR2, CRHR1, CRHR2, CSF1R, CSF3R, CTLA4, CX3CR1, CXCR1, CXCR2, CXCR3, CXCR4, CXCR5, CXCR6, CYSLTR1, CYSLTR2, DAG1, DCC, DRD1, DRD2, DRD3, DRD4, DRD5, DSCAM, DSG3, DSG4, EDA2R, EDAR
EDNRA, EDNRB, EGFR, ENTPD1, EPB41L1, EPHA1, EPHA2, EPHA3, EPHA4, EPHA5, EPHA7, EPHA8, EPHB1, EPHB2, EPHB3, EPHB4, EPHB6, EPOR, ERBB3, ERBB4, ESR1, ESR2, F2R, F2RL1, F2RL2, F2RL3, FAS, FGFR1, FGFR2, FGFR3, FGFR4, FLRT1, FLRT2, FLRT3, FLT1, FLT3, FLT4, FPR1, FPR2, FPR3, FSHR, FZD1, FZD10, FZD2, FZD3, FZD4, FZD5, FZD6, FZD7, FZD8
FZD9, GABBR1, GABBR2, GALR1, GALR2, GALR3, GCGR, GHR, GHRHR, GHSR, GIPR, GJA3, GJA5, GLG1, GLP1R, GLP2R, GLRA2, GLYCAM1, GNRHR, GP6, GPER1, GPR19, GPR37, GPR37L1, GPR55, GPR83, GRIA1, GRIA2, GRIA3, GRIA4, GRID2, GRIK1, GRIK2, GRIK3, GRM1, GRM2, GRM3, GRM4, GRM5, GRM6, GRM7, GRM8, GRPR, GUCY2C, HAVCR2, HCRTR1, HCRTR2, HRH1, HRH2, HRH3
HRH4, HTR1A, HTR1B, HTR1D, HTR1E, HTR1F, HTR2A, HTR2B, HTR2C, HTR3A, HTR3B, HTR3C, HTR3D, HTR3E, HTR4, HTR5A, HTR6, HTR7, ICOS, IGF1R, IGF2R, IGFLR1, IL13RA1, IL13RA2, IL17RB, IL1R2, IL4R, INSR, ITGAL, KDR, KIR2DL1, KIR2DL2, KIR2DL3, KIR2DS1, KIR2DS4, KIR3DL1, KIR3DL2, KIR3DL3, KIR3DS1, KISS1R, KIT, KLRB1, KLRC1, KLRC2, KLRG1, KLRK1, LEPR, LHCGR, LILRB1, LILRB2
LILRB3, LILRB4, LRP1, LRP8, LRRTM1, LRRTM2, LRRTM3, LRRTM4, LTB4R, LTB4R2, LTBR, MADCAM1, MARCO, MAS1, MC1R, MC2R, MC3R, MC4R, MC5R, MCAM, MCHR1, MERTK, MET, MPL, MPZL1, MRC1, MTNR1A, MTNR1B, NCAM2, NCL, NCR3, NECTIN1, NECTIN2, NECTIN4, NEGR1, NGFR, NLGN1, NLGN2, NLGN3, NMBR, NMUR1, NMUR2, NOTCH1, NOTCH2, NOTCH3, NOTCH4, NPBWR1, NPFFR1, NPFFR2, NPR1
NPR2, NPR3, NPSR1, NPY1R, NPY2R, NPY4R, NPY5R, NPY6R, NR1H2, NR1H3, NR1H4, NR1I2, NR3C1, NR3C2, NRCAM, NTNG2, NTRK1, NTRK2, NTRK3, NTSR1, NTSR2, OPRD1, OPRK1, OPRL1, OPRM1, OXTR, P4HB, PARD3, PCDHA1, PCDHA10, PCDHA11, PCDHA12, PCDHA13, PCDHA2, PCDHA3, PCDHA4, PCDHA5, PCDHA6, PCDHA7, PCDHA8, PCDHA9, PCDHAC1, PCDHAC2, PCDHB1, PCDHB10, PCDHB11, PCDHB12, PCDHB13, PCDHB14, PCDHB15
PCDHB16, PCDHB2, PCDHB3, PCDHB4, PCDHB5, PCDHB6, PCDHB7, PCDHB8, PCDHB9, PCDHGA1, PCDHGA10, PCDHGA11, PCDHGA12, PCDHGA2, PCDHGA3, PCDHGA4, PCDHGA5, PCDHGA6, PCDHGA7, PCDHGA8, PCDHGA9, PCDHGB1, PCDHGB2, PCDHGB3, PCDHGB4, PCDHGB5, PCDHGB6, PCDHGB7, PCDHGC3, PCDHGC4, PCDHGC5, PDCD1, PDGFRA, PDGFRB, PECAM1, PGR, PILRA, PILRB, PLAUR, PLXNA1, PLXNA2, PLXNA3, PLXNA4, PLXNB1, PLXNB2, PLXNB3, PLXNC1, PLXND1, PODXL, PPARA
PPARD, PPARG, PRLHR, PRLR, PROCR, PROKR1, PROKR2, PTGDR, PTGDR2, PTGER1, PTGER2, PTGER3, PTGER4, PTGFR, PTGIR, PTH1R, PTH2R, PTPRC, PTPRD, PTPRF, PTPRM, PTPRS, PTPRZ1, PVR, QRFPR, ROBO1, ROBO2, RORA, RORC, RXFP1, RXFP2, RXFP3, RXFP4, SCTR, SDC1, SDC2, SDC3, SELL, SELP, SPN, SSTR1, SSTR2, SSTR3, SSTR4, SSTR5, STRA6, SV2B, SV2C, TACR1, TACR2
TACR3, TBXA2R, TEK, TGFBR2, THRA, THRB, TIGIT, TLR4, TMEM219, TMIGD3, TNFRSF10A, TNFRSF11A, TNFRSF11B, TNFRSF12A, TNFRSF13B, TNFRSF13C, TNFRSF14, TNFRSF17, TNFRSF18, TNFRSF1A, TNFRSF1B, TNFRSF21, TNFRSF25, TNFRSF4, TNFRSF8, TNFRSF9, TREML2, TRHR, TSHR, TYRO3, UNC5A, UNC5B, UNC5C, UNC5D, UTS2R, VCAM1, VDR, VIPR1, VIPR2, VLDLR, XCR1

Category: receptor